Data on one enzyme class from the literature (BRENDA) (part 3 of 3)
Reaction: 3,3',5'-triiodo-L-thyronine + Iodide + acceptor + H+ = L-thyroxine + reduced acceptor

Luongo, C.; Trivisano, L.; Alfano, F.; Salvatore, D. Type 3 deiodinase and consumptive hypothyroidism: a common mechanism for a rare disease (2013), Front. Endocrinol. (Lausanne), 4, 115.
Organisms: Homo sapiens
Natural substrates and products: 3,3',5'-triiodo-L-thyronine + iodide + acceptor + H+ -> L-thyroxine + reduced acceptor
Metals and ions: Se2+ (the enzyme is a selenoenzyme encoded by the DIO3 gene. The DIO3 genomic structure contains a single exon and, at the 3'-UTR, a specific RNA structure, named SECIS (selenocysteine insertion element), that is crucial for the insertion of the selenocysteine residue and for maximal enzymatic catalytic efficiency. The DIO3 gene is imprinted, with preferential expression of the paternal allele. It belongs to a cluster of imprinted regions, at the DLK1-DIO3 locus)
Function: malfunction (type 3 deiodinase is the cause of consumptive hypothyroidism, a clinical entity which often requires close cooperation between clinical endocrinologists, pediatricians, and oncologists, pathology, detailed overview); physiological function (the enzyme is active in local deiodination processes, it degrades T4 and T3 into inactive metabolites and is thus the major physiological thyroid hormone inactivator, overview. The enzyme plays a relevant role in pregnancy, the enzyme activity in the maternal-fetal unit locally converts most of the T4 derived from the mother into rT3. The enzyme is involved in consumptive hypothyroidism, overview. Pregnancy can be considered a physiological form of compensated consumptive hypothyroidism, in which the physiologically increased expression of the enzyme increases the inactivation rate of maternal T4 thereby enhancing the need for thyroid hormone)
Localisation: membrane (integral membrane protein)
Source tissue: B-lymphocyte; brain; the enzyme is prevalently expressed in many fetal tissues, through the adult it is expressed in placenta, brain, and skin, and to a lesser extent in the pregnant uterus and pancreatic B-cells. The enzyme activity increases rapidly during the proliferative phase of hemangioma; placenta; skin; uterus (pregnant)
Subunits: homodimer
Cloning: the enzyme is a selenoenzyme encoded by the DIO3 gene, localized on chromosome 14q32, in humans. The DIO3 genomic structure contains a single exon and, at the 3'-UTR, a specific RNA structure, named SECIS (selenocysteine insertion element), that is crucial for the insertion of the selenocysteine residue and for maximal enzymatic catalytic efficiency. The DIO3 gene is imprinted, with preferential expression of the paternal allele. It belongs to a cluster of imprinted regions, at the DLK1-DIO3 locus

Akiyama, S.; Ogiwara, T.; Aoki, T.; Tsunekawa, K.; Araki, O.; Murakami, M. Glucagon-like peptide-1 stimulates type 3 iodothyronine deiodinase expression in a mouse insulinoma cell line (2014), Life Sci., 115, 22-28.
Organisms: Mus musculus
Natural substrates and products: 3,3',5'-triiodo-L-thyronine + iodide + acceptor + H+ -> L-thyroxine + reduced acceptor
Function: metabolism (physiological role of thyroid hormones in the regulation of insulin secretion, overview. type 3 iodothyronine deiodinase-mediated thyroid hormone inactivation is thought to participate in glucose-stimulated insulin secretion from beta cellsA cAMP pathway mediates the pretranslational regulation of D3 expression in MIN6 cells); physiological function (type 3 iodothyronine deiodinase (D3) converts thyroxine (T4) and 3,5,3'-triiodothyronine (T3) to3,3',5-triiodothyronine (rT3) and 3,3'-diiodothyronine (T2), respectively, inactivating thyroid hormones in a cell-specific fashion)
Expression: up-regulated (glucagon-like peptide-1 stimulates type 3 iodothyronine deiodinase expression in Min6 cells in a dose-dependent manner through a GLP-1 receptor-cAMP-PKA-medicated mechanism, and this effect is inhibited by the protein kinase A inhibitor H-89. Exendin-4, a GLP-1 receptor agonist, and forskolin also stimulates type 3 deiodinase expression in MIN6 cells. A cAMP pathway mediates the pretranslational regulation of D3 expression in MIN6 cells)
Source tissue: insulinoma cell; MIN-6 cell; pancreatic beta cell

Schweizer, U.; Schlicker, C.; Braun, D.; K๖hrle, J.; Steegborn, C. Crystal structure of mammalian selenocysteine-dependent iodothyronine deiodinase suggests a peroxiredoxin-like catalytic mechanism (2014), Proc. Natl. Acad. Sci. USA, 111, 10526-10531.
Organisms: Mus musculus
Variants: E200T (inactive); S167A (about 10% residual activity); Sec170C (mutation in active site, crystallization data); T169A (inactive); T169S (60% of wild-type activity); Y197F (inactive)
Subunits: dimer (2 * 37000, epitope-tagged recombinant protein,SDS-PAGE)
Molecular weight: 37000 Da (2 * 37000, epitope-tagged recombinant protein,SDS-PAGE); 50000-55000 Da (FLAG-tagged recombinant protein, PAGE)
Crystal structure: structure of the catalytic domain of mouse deiodinase Dio3, to 1.9 A resolution. The catalytic Sec170 is positioned in the loop connecting beta1 to alpha1. It points toward an elongated cleft that likely represents the iodothyronine binding site. The deiodination step follows a selenolate inline attack on the iodine delta-hole weakening the carbon-iodine bond. The abstracted iodonium is replaced by a proton approaching from the opposite side of the ring. The proton is conveyed to the 5-position of the iodothyronine along a triad His219, Glu200, and Ser167, with residues Tyr197 and Thr169 participating in the organization of an intricate H-bond network

Stevenson, T.; Onishi, K.; Bradley, S.; Prendergast, B. Cell-autonomous iodothyronine deiodinase expression mediates seasonal plasticity in immune function (2014), Brain Behav. Immun., 36, 61-70 .
Organisms: Phodopus sungorus
Expression: up-regulated (short days decrease blood leukocyte dio3 mRNA expression)
Source tissue: central nervous system; leukocyte

Fortino, M.; Marino, T.; Russo, N.; Sicilia, E. Mechanism of thyroxine deiodination by naphthyl-based iodothyronine deiodinase mimics and the halogen bonding role a DFT investigation (2015), Chemistry, 21, 8554-8560 .
Organisms: Homo sapiens
Natural substrates and products: L-thyroxine + reduced acceptor -> 3,3',5'-triiodo-L-thyronine + iodide + acceptor + H+

Wu, Z.; Martinez, M.E.; St Germain, D.L.; Hernandez, A. Type 3 deiodinase role on central thyroid hormone action affects the leptin-melanocortin system and circadian activity (2017), Endocrinology, 158, 419-430 .
Organisms: Mus musculus
Function: malfunction enzyme-deficient mice of both sexes exhibit decreased adiposity, reduced brown and white adipocyte size, and enhanced fat loss in response to triiodothyronine treatment. They also exhibit increased thyroid hormone action in the hypothalamus, with abnormal expression and triiodothyronine sensitivity of genes integral to the leptin-melanocortin system, including Agrp, Npy, Pomc, and Mc4r. Enzyme-deficient mice also display elevated locomotor activity and increased energy expenditure; physiological function enzyme-mediated regulation of thyroid hormone action in the central nervous system influences multiple critical determinants of energy balance

Schweizerulrich U, S.U.; Steegborn C, S.C. New insights into the structure and mechanism of iodothyronine deiodinases (2015), J. Mol. Endocrinol., 55, T37-T52 .
Organisms: Mus musculus
Natural substrates and products: 3,3',5'-triiodo-L-thyronine + reduced acceptor -> 3,3'-diiodo-L-thyronine + iodide + acceptor + H+
Inhibitors (-): aurothioglucose; iopanoic acid

Schweizer, U.; Schlicker, C.; Braun, D.; K๖hrle, J.; Steegborn, C. Crystal structure of mammalian selenocysteine-dependent iodothyronine deiodinase suggests a peroxiredoxin-like catalytic mechanism (2014), Proc. Natl. Acad. Sci. USA, 111, 10526-10531 .
Organisms: Mus musculus
Variants: E200T (inactive); R275A (the mutant shows sharply reduced activity compared to the wild type enzyme); S167A (the mutant shows about 90% reduced activity compared to the wild type enzyme); T169A (inactive); T169S (the mutant shows about 60% reduced activity compared to the wild type enzyme); U170A (inactive); Y197F (inactive)
Subunits: x * 37000, C-terminally epitope-tagged enzyme, SDS-PAGE
Crystal structure: using 20% (wtv) PEG 3350 and 0.2 M ammonium citrate (pH 7.0)
Cloning: expressed in Escherichia coli Rosetta2 cells
Purification: Ni-NTA column chromatography

Enzyme: EC 1.21.99.3: thyroxine 5-deiodinase.
Luongo 2013, Protein: DIO3 (P55073) (gene DIO3)
Luongo 2013, Names used: type 3 deiodinase
Akiyama 2014, Protein: Dio3 (Q91ZI8)
Akiyama 2014, Names used: type 3 iodothyronine deiodinase
Schweizer 2014a, Protein: Dio3 (Q91ZI8)
Schweizer 2014a, Names used: Dio3
Stevenson 2014, Names used: Dio3; iodothyronine deiodinase type III
Fortino 2015, Names used: ID-3; type-3 deiodinase
Wu 2017, Names used: Dio3; type 3 deiodinase
Schweizerulrich U 2015, Names used: deiodinase 3; Dio3
Schweizer 2014b, Protein: Dio3 (Q91ZI8)
Schweizer 2014b, Names used: deiodinase 3; Dio3; type III deiodinase